Curated chemical-gene interactions, Comparative Toxicogenomics Database
Organism: Sus scrofa

Interactions in context:
- SOD1 protein affects the susceptibility to [Ditiocarb co-treated with the compound] (PMID 11861319)

Compound: 6-anilino-5,8-quinolinedione (MeSH C041715)
